Organism: Legionella pneumophila (strain Corby)

Sub-pathway: glycine from L-serine
Step 1 of 1: Serine hydroxymethyltransferase, gene glyA (LPC_2567), UniProt A5IGI2, EC 2.1.2.1
  (6R)-5,10-methylene-5,6,7,8-tetrahydrofolate + glycine + H2O = (6S)-5,6,7,8-tetrahydrofolate + L-serine [RHEA:15481]
  Cofactors: pyridoxal 5'-phosphate
  Location: Cytoplasm
  Evidence for the pathway: by sequence model

Pathway: glycine biosynthesis (amino-acid biosynthesis) in Legionella pneumophila (strain Corby).
